Therapeutic Strategies to Increase Human Beta-Cell Growth and Proliferation by Regulating mTOR and GSK-3/Beta-Catenin Pathways
Therapeutic Strategies to Increase Human β-Cell Growth and Proliferation by Regulating mTOR and GSK-3/β-Catenin Pathways. Nidhi Rohatgi, et al. Open Endocrinol J. ;4:10.2174/1874216501004010040. PMC3856862, F10

(A) Human β-cell insulin resistance in vitro: Nutrient metabolism inhibits AMPK and TSC1/2, thus increasing mTOR and S6K1 activities. mTOR/S6K1 overactivation results in negative feedback and IRS1/2 degradation, blocking insulin signaling and the ability of Akt to inhibit GSK-3 and engage the Wnt signaling pathway. Under these insulin resistant conditions, GSK-3 remains active and β-catenin is not translocated to the nucleus. (B) Inhibition of GSK-3 by 1-Akp or LiCl results in activation of Wnt signaling and β-catenin nuclear translocation in vitro: LiCl or 1-Akp directly inhibits GSK-3, thus circumventing insulin resistance as described above, resulting in mTOR-dependent β-catenin nuclear translocation. This strategy restores the regenerative processes of DNA synthesis, cell cycle progression and proliferation. Dotted lines indicate reduced signaling levels.

Automatic matches of the figure's words to Homo sapiens gene names (unchecked): IGF1, IRS1, TSC1, RHEB, CTNNB1, MTOR, EIF4E
